Loss-of-function mutations in BCKDHA or BCKDHB cause MSUD

Organism: Homo sapiens
Source: Reactome R-HSA-9865125

Part of: Maple Syrup Urine Disease

Mutations in either of the protein subunits of the E1 decarboxylase subcomplex of BCKDH are associated with Maple Syrup Urine Disease 1 (MSUD1).
Mutations of residues in BCKDHA that participate in subunit associations or that form part of the hydrophobic core destabilize the overall assembly of BCKDH and are associated with classic Maple Syrup Urine Disease 1A (Aevarsson et al, 2000; reviewed in Straus et al, 2020; Biswas et al, 2019). Mutations of BCKDHA with less drastic effects on structural stability of the overall BCKDH complex are generally associated with intermediate or intermittent forms of MSUD, and are not annotated in this pathway (reviewed in Strauss et al, 2020)
Mutations in BCKDHB appear to be causative in 35% of MSUD cases(reviewed in Strauss et al, 2020). Classic Maple Syrup Disease 1B is associated with severe loss-of-function mutations in BCKDHB that destabilize the protein interaction interfaces and compromise structural integrity of the complex (reviewed in Straus et al, 2020; Biswas et al, 2019). Less detrimental mutations in BCKDHB are not annotated in this pathway and are generally associated with intermediate or intermittent forms of MSUD (reviewed in Strauss et al, 2020).
Evidence (PubMed): 31084571, 10745006, 20301495

Steps:

1. BCKDHA or BCKDHB loss-of-function mutants don't synthesize BCAA-CoA
Mutations of residues in BCKDHA that participate in subunit associations or that form part of the hydrophobic core destabilize the overall assembly of BCKDH (Aevarsson et al, 2000; reviewed in Straus et al, 2020; Biswas et al, 2019). The mutations listed below generally result in "classic" MSUD phenotypes, characterized by 0-2% of normal BCKDH activity, and are classified as "pathogenic" or "likely pathogenic" in ClinVar (reviewed in Strauss et al, 2020; Biswas et al 2019):
BCKDHA mutations:
G249S (Aevarsson et al, 2000; Wynn et al, 1998)
A285P (Aevarsson et al, 2000; Wynn et al, 1998)
G290R (Aevarsson et al, 2000; Wynn et al, 1998, Chuang et al, 1995)
T310R (Aevarsson et al, 2000; Wynn et al, 1998)
F409C (Aevarsson et al, 2000; Wynn et al, 1998, Chuang et al, 1998)
Y413C (Aevarsson et al, 2000; Wynn et al, 1998, Chuang et al, 1994)
Y438N (Fisher et al, 1991; Wynn et al, 1998; Aevarsson et al, 2000)
Mutations of residues in BCKDHB that participate in subunit associations destabilize the overall assembly of BCKDH (Aevarsson et al, 2000; reviewed in Straus et al, 2020; Biswas et al, 2019). These mutations include BCKDHB N176Y and H206R, both of which result in complexes with <2% of normal BCKDH enzymatic activity, characteristic of "classic" MSUD (Aevarsson et al, 2000). Based on in silico modelling from the crystal structure, mutations R170H and Q346R (Wang et al, 2012) and R183P and G278S (Edelmann et al, 2001) are also predicted to destabilize subunit association and are associated with classic MSUD. Each of the mutations in BCKDHB annotated in this pathway are categorized as "pathogenic" or "likely pathogenic" in ClinVar, with the exception of H206R which is undesignated.
Failed reaction: it does not take place, and no products form. Normal inputs: BCAAs + Lipo-K105-DBT + H+
Takes place in: mitochondrial matrix
Defective catalyst: BCKDH mutant tetramer, lacking its normal oxidoreductase activity, acting on the aldehyde or oxo group of donors, disulfide as acceptor (active unit: BCKDH mutant tetramer) (EC 1.2.4)
Where:
  BCAAs = any of KIC, KMVA, KIV
  KIC = 4-methyl-2-oxopentanoate
  KMVA = (S)-3-methyl-2-oxovalerate
  KIV = 3-methyl-2-oxobutanoate
  Lipo-K105-DBT: with N6-lipoyl-L-lysine at 105
  BCKDH mutant tetramer = any of BCKDHA:mutant BCKDHB tetramer, mutant BCKDHA:BCKDHB tetramer
  BCKDHA:mutant BCKDHB tetramer = complex of 2 BCKDHB mutants, 2 BCKDHA, 2 TDP, 4 K+
  BCKDHB mutants = any of N176Y BCKDHB, H206R BCKDHB, R170H BCKDHB, R183P BCKDHB, G278S BCKDHB, Q346R BCKDHB
  TDP = thiamine(1+) diphosphate(3-)
  mutant BCKDHA:BCKDHB tetramer = complex of 2 BCKDHB, 2 TDP, 2 BCKDHA mutants, 4 K+
  BCKDHA mutants = any of G249S BCKDHA, A285P BCKDHA, G290R BCKDHA, T310R BCKDHA, Y413C BCKDHA, Y438N BCKDHA
Evidence (PubMed): 31084571, 9582350, 1885764, 7883996, 10745006, 8037208, 20301495

Members (3): BCKDHA, BCKDHB, DBT